Pathway: dUMP biosynthesis
Organism: Mus musculus (Mouse)

Class: Pyrimidine metabolism

Sub-pathway: dUMP from dCTP (dUTP route)
Step 2 of 2: Deoxyuridine 5'-triphosphate nucleotidohydrolase, gene Dut, UniProt Q9CQ43, EC 3.6.1.23
  dUTP + H2O = dUMP + diphosphate + H(+) [RHEA:10248]
  Cofactors: Mg(2+)
  Location: Nucleus
  Evidence for the pathway: by similarity
